# tubulin epsilon and delta complex protein 1
KEGG ortholog K28133
Symbol: TEDC1

Functional classification:
  KEGG Orthology (KO) > Brite Hierarchies > Protein families: genetic information processing > Chromosome and associated proteins
  Chromosome and associated proteins > Eukaryotic type > Centrosome formation proteins > Microtubules and associated factors > Microtubule-associated proteins

Genes in model organisms:
  Homo sapiens (human): TEDC1
  Mus musculus (house mouse): Tedc1
  Rattus norvegicus (rat): Tedc1
  Danio rerio (zebrafish): tedc1

References:
  Filipuzzi I et al. Direct Interaction of Chivosazole F with Actin Elicits Cell Responses Similar to Latrunculin A but Distinct from Chondramide. ACS Chem Biol 12:2264-2269 (2017) PMID:28796488
